Proposed effect of VASP on insulin resistance and inflammatory signaling
Vasodilator-stimulated phosphoprotein protects against vascular inflammation and insulin resistance. Andrew M. Cheng, et al. Am J Physiol Endocrinol Metab. 2014 Oct 1;307(7):E571-E579. PMC4187027, Fig. 7

Proposed effect of VASP on insulin resistance and inflammatory signaling. HF diet (HFD; rich in saturated fats) results in activation of NF-κB pathways in the vasculature, which fosters insulin resistance, as shown by reduced p-Akt, p-eNOS, and ultimately decreased NO production. p-VASP (Ser239) inhibits fat-induced NF-κB activation, which in turn results in restoration of insulin signaling with increased p-Akt and p-eNOS levels and increased NO bioavailablity. Our data demonstrate that VASP, downstream of the NO/cGMP pathway, is an important mediator in modulating diet-induced vascular inflammation and insulin resistance and hence, may represent a novel target for the treatment of obesity-related vascular complications.
